Eif2s1: innate immunity interactions
Curated in InnateDB. Organism: Mus musculus.

Eif2s1 interacts with Irf8 (physical association; Eif2s1 dna). chromatin immunoprecipitation array, macrophage, ascites, PMID 21731497